The CRL2(KLHDC10) complex catalyzes ubiquitination via the DesCEND (destruction via C-end degrons) pathway (Human)
GO-CAM causal activity model. Organism: Homo sapiens.

Steps, upstream to downstream:
1. ubiquitin ligase complex scaffold activity, enabled by CUL2 [direct assay: PMID 29779948]
   part of: ubiquitin-dependent protein catabolic process via the C-end degron rule pathway [PMID 29779948]
   directly positively regulates (+) step 2 (KLHDC10 ubiquitin-like ligase-substrate adaptor activity) [direct assay: PMID 29779948]

2. ubiquitin-like ligase-substrate adaptor activity, enabled by KLHDC10 [direct assay: PMID 29779948]
   part of: ubiquitin-dependent protein catabolic process via the C-end degron rule pathway [PMID 29779948]
   provides input for step 3 (RBX1 ubiquitin protein ligase activity) [direct assay: PMID 29779948]

3. ubiquitin protein ligase activity, enabled by RBX1 [direct assay: PMID 29779948]
   part of: ubiquitin-dependent protein catabolic process via the C-end degron rule pathway [PMID 29779948]

Gene products: CUL2, KLHDC10, RBX1